Lipid metabolism in senescent cells
Organism: Homo sapiens. WikiPathways WP5149.
Classified as: cellular senescence pathway; lipid metabolic pathway

Description of the affected lipid metabolism in senecent cells.

Steps of the pathway:
- PUFA => Free PUFA (catalysed by PLA2)
- Free PUFA => Lipid droplets
- Free PUFA => Oxylipin (catalysed by ALOX5, PTGS2)
- Lipid droplets => Free PUFA
- Oxylipin stimulates SLCO2A1
- SLCO2A1 stimulates HRAS
- HRAS stimulates TP53 [nucleus]
- TP53 [nucleus] drives transcription or translation of PTGS2 [nucleus]
- TP53 [nucleus] drives transcription or translation of CDKN1A [nucleus]
- PTGS2 [nucleus] stimulates [Oxylipin biosynthesis]
- CDKN1A [nucleus] stimulates [Cell cycle arrest]

Gene products (20): HRAS, PLA2G3, PTGS2, CDKN1A, SLCO2A1, ALOX5, TP53, PLA2G2D, PLA2G4A, PLA2G4C, PLA2G4D, PLA2G4E, PLA2G4F, PLA2G5, PLA2G6, PLA2G7, PLA2G10, PLA2G12A, PLA2G12B, PLA2G1B

Small molecules: PUFA, Oxylipin, Free PUFA

Linked pathways: Cell cycle arrest; Oxylipin biosynthesis
Diagram labels: Plasma membrane; SASP Senescence-associated secretory phenotype; Subset PLA2 isozymes; Cytosol
References:
- Wiley CD et al. (2021) The metabolic roots of senescence: mechanisms and opportunities for intervention. Nat Metab. PMID 34663974